A drug

Properties
Type: Peptide
Sequence: DKTHTCPPCP APELLGGPSV FLFPPKPKDT LMISRTPEVT CVVVDVSHED PEVKFNWYVD GVEVHNAKTK PREEQYGSTY RVVSVLTVLH QDWLNGKEYK CKVSNKALPA PIEKTISKAK GQPREPQVYT LPPSREEMTK NQVSLTCLVK GFYPSDIAVE WESNGQPENN YKTTPPVLDS DGSFFLYSKL TVDKSRWQQG NVFSCSVMHE ALHNHYTQKS LSLSPGGGGG SAPTSSSTKK TQLQLEHLLL DLQMILNGIN NYKNPKLTRM LTFKFYMPKK ATELKHLQCL EEELKPLEEV LNLAQSKNFH LRPRDLISNI NKIVLELKGS ETTFMCEYAD ETATIVEFLN RWITFAQSII STLT (Disulfide bridge: 6-6', 9-9', 41-101, 147-205, 289-336, 41'-101', 147'-205', 289'-336')

Efficacy
Anti-inflammatory disease

The drug described above: Efavaleukin alfa (USAN/INN)
KEGG drug D11612

Cross-references
CAS: 2049067-94-7
PubChem: 405226479
